M_trehalose_methoxy_mycolate_phosphate_1_cyclopropanated_ring (cpd16273) in ModelSEED biochemistry

formula C896H185O18P, charge -3, mass 11256.0

Formed in:
- Trehalose 6-phosphate + M_PPM_methoxy_mycolate__1_cyclopropanated_ring <=> M_Polyprenyl_mannose + M_trehalose_methoxy_mycolate_phosphate_1_cyclopropanated_ring (rxn11366)
Consumed in:
- M_trehalose_methoxy_mycolate_phosphate_1_cyclopropanated_ring <=> Phosphate + M_trehalose_methoxy_mycolate__1_cyclopropanated_ring (rxn11371)